Scrg1 (MGI:MGI:1328308)
Organism: Mus musculus
Type: Gene Ontology causal activity model

Other statements:
- Scrg1 (located in Golgi apparatus) [direct assay: PMID 14622145]
- Scrg1 (located in cytoplasm) [direct assay: PMID 14622145]
- Scrg1 (located in neuron projection terminus) [direct assay: PMID 14622145]